# cell division inhibitor MinC (minC, PA3243)

Organism: Pseudomonas aeruginosa PAO1
Location: Cytoplasmic
General function: FtsZ-dependent cytokinesis, regulation of cell cycle, cell morphogenesis, regulation of cell division, barrier septum assembly